Neuroinflammation
Key event 188, AOP-Wiki

Level of organisation: Tissue
Organ: brain
Component: process brain inflammation (MP:0001847), object microglial cell (CL:0000129), action pathological
Component: process brain inflammation (MP:0001847), object astrocyte (CL:0000127), action pathological
Upstream events: Degeneration of dopaminergic neurons of the nigrostriatal pathway; Increase, Cell injury/death; N/A, Neurodegeneration; Binding to ACE2; Accumulation, Cytosolic toxic Tau oligomers; Overactivation, NMDARs; Decreased, Neuronal network function in adult brain; Activation, Microglia; Increase, Oxidative Stress; Apoptosis; Increase, Mitochondrial dysfunction
Downstream events: Degeneration of dopaminergic neurons of the nigrostriatal pathway; N/A, Neurodegeneration; Increase, Cell injury/death; Encephalitis; Decrease of neuronal network function; Impairment, Learning and memory
Taxa (evidence): rat (high), mouse (high), human (moderate), zebrafish (low), Macaca fascicularis (moderate)
Life stages: During brain development, adulthood and aging (high)
Sex: Mixed (high)

Part of:
- Inhibition of the mitochondrial complex I of nigro-striatal neurons leads to parkinsonian motor deficits (AOP 3, as key event)
- Chronic binding of antagonist to N-methyl-D-aspartate receptors (NMDARs) during brain development leads to neurodegeneration with impairment in learning and memory in aging (AOP 12, as key event)
- Binding of electrophilic chemicals to SH(thiol)-group of proteins and /or to seleno-proteins involved in protection against oxidative stress during brain development leads to impairment of learning and memory (AOP 17, as key event)
- Binding of agonists to ionotropic glutamate receptors in adult brain causes excitotoxicity that mediates neuronal cell death, contributing to learning and memory impairment. (AOP 48, as key event)
- Binding of Sars-CoV-2 spike protein to ACE 2 receptors expressed on brain cells (neuronal and non-neuronal) leads to neuroinflammation resulting in encephalitis (AOP 374, as key event)
- A cholesterol/glucose dysmetabolism initiated Tau-driven AOP toward memory loss (AO) in sporadic Alzheimer's Disease with plausible MIE's plug-ins for environmental neurotoxicants (AOP 429, as key event)
- Neuron defect induced early behavioral change (AOP 471, as key event)
- Co-activation of IP3R and RyR leads to reduced IQ and increased socio-economic burden through non-cholinergic mechanisms (AOP 490, as key event)
- Binding and activation of GPER leading to learning and memory impairments (AOP 535, as key event)
- Increase in reactive oxygen species (ROS) leading to human amyotrophic lateral sclerosis (ALS) (AOP 636, as key event)

How it works:
Neuroinflammation or brain inflammation differs from peripheral inflammation in that the vascular response and the role of peripheral bone marrow-derived cells are less conspicuous. The most easily detectable feature of neuroinflammation is activation of microglial cells and astrocytes. It is evidenced by changes in shape, increased expression of certain antigens, and accumulation and proliferation of the glial cells in affected regions (Aschner, 1998; Graeber & Streit, 1990; Monnet-Tschudi et al, 2007; Streit et al, 1999; Kraft and Harry, 2011; Claycomb et al., 2013). Upon stimulation by cytokines or inflammogens (e.g. from pathogens or from damaged neurons), both glial cell types activate inflammatory signalling pathways, which result in increased expression and/or release of inflammatory mediators such as cytokines, eicosanoids, and metalloproteinases (Dong & Benveniste, 2001), as well as in the production of reactive oxygen (ROS) and nitrogen species (RNS) (Brown & Bal-Price, 2003). Different types of activation states are possible for microglia and astrocytes, resulting in pro-inflammatory or anti-inflammatory signalling and other cellular functions (such as phagocytosis) (Streit et al., 1999; Nakajima and Kohsaka, 2004).
Therefore, neuroinflammation can have both neuroprotective/neuroreparative and neurodegenerative consequences (Carson et al., 2006 ; Monnet-Tschudi et al, 2007; Aguzzi et al., 2013 ; Glass et al., 2010). Under normal physiological conditions, microglial cells scan the nervous system for neuronal integrity (Nimmerjahn et al, 2005) and for invading pathogens (Aloisi, 2001; Kreutzberg, 1995; Kreutzberg, 1996; Rivest, 2009). They are the first type of cell activated (first line of defence), and can subsequently induce astrocyte activation (Falsig, 2008). Two distinct states of microglial activation have been described (Gordon, 2003; Kigerl et al, 2009; Maresz et al, 2008; Mosser & Edwards, 2008; Perego et al; Ponomarev et al, 2005; Moehle and West, 2015): The M1 state is classically triggered by interferon-gamma and/or other pro-inflammatory cytokines, and this state is characterized by increased expression of integrin alpha M (Itgam) and CD86, as well as the release of pro-inflammatory cytokines (TNF-alpha, IL-1beta, IL-6), and it is mostly associated with neurodegeneration. The M2 state is triggered by IL-4 and IL-13 (Maresz et al, 2008; Perego et al, 2011; Ponomarev et al, 2007) and induces the expression of mannose receptor 1 (MRC1), arginase1 (Arg 1) and Ym1/2; it is involved in repair processes. The activation of astrocytes by microglia-derived cytokines or TLR agonists resembles the microglial M1 state (Falsig 2006). Although classification of the M1/M2 polarization of microglial cells may be considered as a simplification of authentic microglial reaction states (Ransohoff, 2016), a similar polarization of reactive astrocytes has been descibed recently Liddlelow et al., 2017): Interleukin-1 alpha (IL-1alpha), TNF and subcomponent q (C1q) released by activated microglial cells induce A1-reactive astrocytes, which lose the ability to promote neuronal survival, outgrowth, synaptogenesis and phagocytosis and induce the death of neurons and oligodendrocytes.
Neuroinflammation and Brain development
During brain development, microglia are known to play a critical role as shapers of neural circuits, by providing trophic factors and by remodeling and pruning synapses (Rajendran and Paolicelli, 2018). In addition to playing a role in synaptic management, microglia are important for the pruning of dying neurons and in the clearance of debris (Harry, 2013). Microglia seem to affect also processes associated with neuronal proliferation and differentiation (Harry and Kraft, 2012). Similarly to microglia, astrocytes have instructive roles in neurogenesis, gliogenesis, angiogenesis, axonal outgrowth, synaptogenesis, and synaptic pruning (Reemst et al., 2016).
The development-dependent reactivity of microglial cells and astrocytes is not well known. Ischemic insult appears to elicit similar microglial reactivity both during brain development and in adulthood (Baburamani et al, 2014; Leonardo & Pennypacker, 2009). In contrast, treatment with lead acetate was previously shown to result in a more pronounced microglial and astrocyte reactivity in immature 3D rat brain cell cultures as compared to mature ones (Zurich et al, 2002). Astrocyte reactivity was also more pronounced in immature 3D rat brain cell cultures following paraquat exposure, whereas development-dependent differences in the phenotype of reactive microglia were observed (Sandström et al., 2017). This suggests that neuroinflammation is occurring during brain development and may express a different phenotype than in adulthood, and that dysfunction of microglia and astrocyte during brain development could contribute to neurodevelopmental disorders and potentially to late-onset neuropathology (Reemst et al., 2016).
Neuroinflammation in relation to COVID19
SARS-CoV-2 patients with moderate and severe COVID-19 presented an elevated plasma levels of glial fibrillary acidic protein (GFAP), which is known as biochemical indicator of glial activation (Kanberg et al., 2020).

How it is measured or detected:
Neuroinflammation, i.e. the activation of glial cells can be measured by quantification of cellular markers (most commonly), or of released mediators (less common). As multiple activation states exist for the two main cell types involved, it is necessary to measure several markers of neuroinflammation:
- Microglial activation can be detected based on the increased numbers of labeled microglia per volume element of brain tissue (due to increase of binding sites, proliferation, and immigration of cells) or on morphological changes. A specific microglial marker, used across different species, is CD11b. Alternatively various specific carbohydrate structures can be stained by lectins (e.g. IB4). Beyond that, various well-established antibodies are available to detect microglia in mouse tissue (F4/80), phagocytic microglia in rat tissue (ED1) or more generally microglia across species (Iba1). Transgenic mice are available with fluorescent proteins under the control of the CD11b promoter to easily quantify microglia without the need for specific stains.
- The most frequently used astrocyte marker is GFAP (99% of all studies) (Eng et al., 2000). This protein is highly specific for astrocytes in the brain, and antibodies are available for immunocytochemical detection. In neuroinflammatory brain regions, the stain becomes more prominent, due to an upregulation of the protein, a shape change/proliferation of the cells, and/or better accessibility of the antibody. Various histological quantification approaches can be used. Occasionally, alternative astrocytic markers, such as vimentin of the S100beta protein, have been used for staining of astrocytes (Struzynska et al., 2007). Antibodies for complement component 3 (C3), the most characteristic and highly upregulated marker of A1 neurotoxic reactive astrocytes are commercially available.
- All immunocytochemical methods can also be applied to cell culture models.
- In patients, microglial accumulation can be monitored by PET imaging, using [11C]-PK 11195 as a microglial marker (Banati et al., 2002).
- Activation of glial cells can be assessed in tissue or cell culture models also by quantification of sets of activation markers. This can for instance be done by PCR quantification of inflammatory factors, by measurement of the respective mediators, e.g. by ELISA-related immuno-quantification. Such markers include:
- Pro- and anti-inflammatory cytokine expression (IL-1β; TNF-α, Il-6, IL-4); or expression of immunostimmulatory proteins (e.g. MHC-II)
- Itgam, CD86 expression as markers of M1 microglial phenotype
- Arg1, MRC1, as markers of M2 microglial phenotype
For descriptions of techniques, see Falsig 2004; Lund 2006 ; Kuegler 2010; Monnet-Tschudi et al., 2011; Sandström et al., 2014; von Tobel et al., 2014
Regulatory example using the KE
Measurement of glial fibrillary acidic protein (GFAP) in brain tissue, whose increase is a marker of astrocyte reactivity, is required by the US EPA in rodent toxicity studies for fuel additives (40 CFR 79.67). It has been used on rare occasions for other toxicant evaluations.

Taxonomic applicability:
Neuroinflammation is observed in human, monkey, rat, mouse, and zebrafish, in association with neurodegeneration or following toxicant exposure, or SARS-CoV-2 and other coronavirus infection. Some references (non-exhaustive list) are given below for illustration:
Human: Vennetti et al., 2006
Monkey (Macaca fascicularis): Charleston et al., 1994, 1996
Rat: Little et al., 2012; Zurich et al., 2002; Eskes et al., 2002
Mouse: Liu et al., 2012
Zebrafish: Xu et al., 2014.

References:
Aguzzi, A., Barres, B.A., Bennett, M.L., 2013. Microglia: scapegoat, saboteur, or something else? Science 339(6116), 156-161.
Aloisi, F., 2001. Immune function of microglia. Glia 36, 165-179.
Aschner M (1998) Immune and inflammatory responses in the CNS: modulation by astrocytes. ToxicolLett 103: 283-287
Banati, R. B. (2002). "Visualising microglial activation in vivo." Glia 40: 206-217.
Baburamani AA, Supramaniam VG, Hagberg H, Mallard C (2014) Microglia toxicity in preterm brain injury. Reprod Toxicol 48: 106-112
Brown GC, Bal-Price A (2003) Inflammatory neurodegeneration mediated by nitric oxide, glutamate, and mitochondria. Mol Neurobiol 27: 325-355
Carson, M.J., Thrash, J.C., Walter, B., 2006. The cellular response in neuroinflammation: The role of leukocytes, microglia and astrocytes in neuronal death and survival. Clin Neurosci Res 6(5), 237-245.
Charleston JS, Body RL, Bolender RP, Mottet NK, Vahter ME, Burbacher TM. 1996. Changes in the number of astrocytes and microglia in the thalamus of the monkey Macaca fascicularis following long-term subclinical methylmercury exposure. NeuroToxicology 17: 127-138.
Charleston JS, Bolender RP, Mottet NK, Body RL, Vahter ME, Burbacher TM. 1994. Increases in the number of reactive glia in the visual cortex of Macaca fascicularis following subclinical long-term methyl mercury exposure. ToxicolApplPharmacol 129: 196-206.
Claycomb, K.I., Johnson, K.M., Winokur, P.N., Sacino, A.V., Crocker, S.J., 2013. Astrocyte regulation of CNS inflammation and remyelination. Brain Sci 3(3), 1109-1127.
Dong Y, Benveniste EN (2001) Immune Function of Astrocytes. Glia 36: 180-190
Eng LF, Ghirnikar RS, Lee YL (2000) Glial Fibrillary Acidic Protein: GFAP-Thirty-One Years (1969-2000). NeurochemRes 25: 1439-1451
Eskes C, Honegger P, Juillerat-Jeanneret L, Monnet-Tschudi F. 2002. Microglial reaction induced by noncytotoxic methylmercury treatment leads to neuroprotection via interactions with astrocytes and IL-6 release. Glia 37(1): 43-52.
Falsig J, Latta M, Leist M. Defined inflammatory states in astrocyte cultures correlation with susceptibility towards CD95-driven apoptosis. J Neurochem. 2004 Jan;88(1):181-93.
Falsig J, Pörzgen P, Lund S, Schrattenholz A, Leist M. The inflammatory transcriptome of reactive murine astrocytes and implications for their innate immune function. J Neurochem. 2006 Feb;96(3):893-907.
Falsig J, van Beek J, Hermann C, Leist M. Molecular basis for detection of invading pathogens in the brain. J Neurosci Res. 2008 May 15;86(7):1434-47.
Glass CK, Saijo K, Winner B, Marchetto MC, Gage FH (2010). Mechanisms underlying inflammation in neurodegeneration. Cell. 2010 Mar 19;140(6):918-34.
Gordon S (2003) Alternative activation of macrophages. Nat Rev Immunol 3: 23-35
Graeber MB, Streit WJ (1990) Microglia: immune network in the CNS. Brain Pathol 1: 2-5
Harry GJ and Kraft AD (2012) Microglia in the developing brain: apotential target with lifetime effects. Neurotoxicology. 33(2):191-206.
Harry GJ (2013) Microglia during development and aging. Pharmacology & therapeutics 139: 313-326
Kanberg N, et al. Neurochemical evidence of astrocytic and neuronal injury commonly found in COVID-19. Neurology. 2020 Sep 22;95(12):e1754-e1759
Kigerl KA, Gensel JC, Ankeny DP, Alexander JK, Donnelly DJ, Popovich PG (2009) Identification of two distinct macrophage subsets with divergent effects causing either neurotoxicity or regeneration in the injured mouse spinal cord. J Neurosci 29: 13435-13444
Kraft AD, Harry GJ., Features of microglia and neuroinflammation relevant to environmental exposure and neurotoxicity. International Journal of Environmental research and Public Health., 2011, 8(7): 2980-3018.
Kreutzberg GW (1995) Microglia, the first line of defence in brain pathologies. Arzneimttelforsch 45: 357-360
Kreutzberg GW (1996) Microglia : a sensor for pathological events in the CNS. Trends Neurosci 19: 312-318
Kuegler PB, Zimmer B, Waldmann T, Baudis B, Ilmjärv S, Hescheler J, Gaughwin P, Brundin P, Mundy W, Bal-Price AK, Schrattenholz A, Krause KH, van Thriel C, Rao MS, Kadereit S, Leist M. Markers of murine embryonic and neural stem cells, neurons and astrocytes: reference points for developmental neurotoxicity testing. ALTEX. 2010;27(1):17-42
Leonardo CC, Pennypacker KR (2009) Neuroinflammation and MMPs: potential therapeutic targets in neonatal hypoxic-ischemic injury. J Neuroinflammation 6: 13
Liddelow SA, Guttenplan KA, Clarke LE, Bennett FC, Bohlen CJ, Schirmer L, et al. 2017. Neurotoxic reactive astrocytes are induced by activated microglia. Nature 541(7638): 481-487.
Little AR, Miller DB, Li S, Kashon ML, O'Callaghan JP. 2012. Trimethyltin-induced neurotoxicity: gene expression pathway analysis, q-RT-PCR and immunoblotting reveal early effects associated with hippocampal damage and gliosis. Neurotoxicol Teratol 34(1): 72-82.
Liu Y, Hu J, Wu J, Zhu C, Hui Y, Han Y, et al. 2012. alpha7 nicotinic acetylcholine receptor-mediated neuroprotection against dopaminergic neuron loss in an MPTP mouse model via inhibition of astrocyte activation. J Neuroinflammation 9: 98.
Lund S, Christensen KV, Hedtjärn M, Mortensen AL, Hagberg H, Falsig J, Hasseldam H, Schrattenholz A, Pörzgen P, Leist M. The dynamics of the LPS triggered inflammatory response of murine microglia under different culture and in vivo conditions. J Neuroimmunol. 2006 Nov;180(1-2):71-87.
Maresz K, Ponomarev ED, Barteneva N, Tan Y, Mann MK, Dittel BN (2008) IL-13 induces the expression of the alternative activation marker Ym1 in a subset of testicular macrophages. J Reprod Immunol 78: 140-148
Moehle MS, West AB (2015) M1 and M2 immune activation in Parkinson's Disease: Foe and ally? Neuroscience 302:59-73 doi:10.1016/j.neuroscience.2014.11.018
Monnet-Tschudi F, Zurich MG, Honegger P (2007) Neurotoxicant-induced inflammatory response in three-dimensional brain cell cultures. Hum Exp Toxicol 26: 339-346
Monnet-Tschudi, F., A. Defaux, et al. (2011). "Methods to assess neuroinflammation." Curr Protoc Toxicol Chapter 12: Unit12 19.
Mosser DM, Edwards JP (2008) Exploring the full spectrum of macrophage activation. Nat Rev Immunol 8: 958-969
Nakajima K, Kohsaka S. 2004. Microglia: Neuroprotective and neurotrophic cells in the central nervous system. Current Drug Targets-Cardiovasc & Haematol Disorders 4: 65-84.
Perego C, Fumagalli S, De Simoni MG (2011) Temporal pattern of expression and colocalization of microglia/macrophage phenotype markers following brain ischemic injury in mice. J Neuroinflammation 8: 174
Ponomarev ED, Maresz K, Tan Y, Dittel BN (2007) CNS-derived interleukin-4 is essential for the regulation of autoimmune inflammation and induces a state of alternative activation in microglial cells. J Neurosci 27: 10714-10721
Ponomarev ED, Shriver LP, Maresz K, Dittel BN (2005) Microglial cell activation and proliferation precedes the onset of CNS autoimmunity. J Neurosci Res 81: 374-389
Rajendran L1, Paolicelli RC (2018). Microglia-Mediated Synapse Loss in Alzheimer's Disease. J Neurosci. 38:2911-2919.
Ransohoff RM. 2016. A polarizing question: do M1 and M2 microglia exist? Nat Neurosci 19(8): 987-991.
Reemst K, Noctor SC, Lucassen PJ, Hol EM. (2016) The Indispensable Roles of Microglia and Astrocytes during Brain Development. Front Hum Neurosci. 10:566. DOI:10.3389/fnhum.2016.00566
Rivest, S., 2009. Regulation of innate immune responses in the brain. Nat Rev Immunol 9(6), 429-439.
Sandstrom von Tobel, J., D. Zoia, et al. (2014). "Immediate and delayed effects of subchronic Paraquat exposure during an early differentiation stage in 3D-rat brain cell cultures." Toxicol Lett. DOI : 10.1016/j.toxlet.2014.02.001
Sandstrom J, Broyer A, Zoia D, et al. (2017a) Potential mechanisms of development-dependent adverse effects of the herbicide paraquat in 3D rat brain cell cultures. Neurotoxicology 60:116-124 doi:10.1016/j.neuro.2017.04.010
Sandstrom J, Eggermann E, Charvet I, et al. (2017b) Development and characterization of a human embryonic stem cell-derived 3D neural tissue model for neurotoxicity testing. Toxicol In Vitro 38:124-135 doi:10.1016/j.tiv.2016.10.001
Streit, W.J., Walter, S.A., Pennell, N.A., 1999. Reactive microgliosis. Progress in Neurobiol. 57, 563-581.
Struzynska L, Dabrowska-Bouta B, Koza K, Sulkowski G (2007) Inflammation-Like Glial Response in Lead-Exposed Immature Rat Brain. Toxicol Sc 95:156-162
Venneti S, Lopresti BJ, Wiley CA. 2006. The peripheral benzodiazepine receptor (Translocator protein 18kDa) in microglia: from pathology to imaging. Prog Neurobiol 80(6): 308-322.
von Tobel, J. S., P. Antinori, et al. (2014). "Repeated exposure to Ochratoxin A generates a neuroinflammatory response, characterized by neurodegenerative M1 microglial phenotype." Neurotoxicology 44C: 61-70.
Xu DP, Zhang K, Zhang ZJ, Sun YW, Guo BJ, Wang YQ, et al. 2014. A novel tetramethylpyrazine bis-nitrone (TN-2) protects against 6-hydroxyldopamine-induced neurotoxicity via modulation of the NF-kappaB and the PKCalpha/PI3-K/Akt pathways. Neurochem Int 78: 76-85.
Zurich M-G, Eskes C, Honegger P, Bérode M, Monnet-Tschudi F. 2002. Maturation-dependent neurotoxicity of lead aceate in vitro: Implication of glial reactions. J Neurosc Res 70: 108-116.